Zfp36l2: innate immunity interactions
Curated in InnateDB. Organism: Mus musculus.

- Tal1 interacts with Zfp36l2 (physical association; Zfp36l2 dna). chromatin immunoprecipitation assay, hematopoietic progenitor cell, hematopoietic cell line, PMID 19346495